One subsystem of Human-GEM, a genome-scale metabolic model of Homo sapiens: 4012 reactions and 533 genes (part 5 of 22).

reaction | equation | compartment | EC | gene rule | PMID
transport of prostaglandin H2 (cytosol to endoplasmic reticulum) | prostaglandin H2 [cytosol] <=> prostaglandin H2 [endoplasmic reticulum] | several | - | - | -
transport of prostaglandin I2 (extracellular to cytosol) | HCO3- [cytosol] + prostaglandin I2 [extracellular] => HCO3- [extracellular] + prostaglandin I2 [cytosol] | several | - | - | -
transport of prostaglandin I2 (cytosol to extracellular) | prostaglandin I2 [cytosol] <=> prostaglandin I2 [extracellular] | several | - | SLC22A10 | 12883891, 12856180, 11023036, 1554704, 18021224, 4553030, 793184, 8725559, 8781017, 12739169
transport of prostaglandin I2 (cytosol to endoplasmic reticulum) | prostaglandin I2 [cytosol] <=> prostaglandin I2 [endoplasmic reticulum] | several | - | - | -
Free Diffusion | HCO3- [cytosol] <=> HCO3- [mitochondria] | several | - | - | 911815
Transport by OATP1B Carriers into Extracellular Space | coproporphyrin I [extracellular] + HCO3- [cytosol] => coproporphyrin I [cytosol] + HCO3- [extracellular] | several | - | SLCO1B3 or SLCO1B1 | 26383540
transport of coproporphyrin I (cytosol to extracellular) | coproporphyrin I [cytosol] <=> coproporphyrin I [extracellular] | several | - | - | -
Transport by Atb Binding Cassette Transporter ABCc2 into Extracellular Space | ATP [cytosol] + coproporphyrin I [cytosol] + H2O [cytosol] => ADP [cytosol] + coproporphyrin I [extracellular] + H+ [cytosol] + Pi [cytosol] | several | 7.6.2.2 | ABCC2 | 19656454
Transport by OATP1B Carriers into Extracellular Space | coproporphyrin III [extracellular] + HCO3- [cytosol] => coproporphyrin III [cytosol] + HCO3- [extracellular] | several | - | SLCO1B3 or SLCO1B1 or SLCO2B1 | 26383540
transport of coproporphyrin III (cytosol to extracellular) | coproporphyrin III [cytosol] <=> coproporphyrin III [extracellular] | several | - | - | -
Transport by Atb Binding Cassette Transporter ABCc2 into Extracellular Space | ATP [cytosol] + coproporphyrin III [cytosol] + H2O [cytosol] => ADP [cytosol] + coproporphyrin III [extracellular] + H+ [cytosol] + Pi [cytosol] | several | - | ABCC2 or ABCB6 | 19656454, 25573285
transport of malonate (cytosol to extracellular) | malonate [cytosol] <=> malonate [extracellular] | several | - | - | -
transport of succinate (cytosol to mitochondria) | Pi [mitochondria] + succinate [cytosol] => Pi [cytosol] + succinate [mitochondria] | several | - | SLC25A10 | 14598172, 10585886, 4424886, 4441366, 5099217, 8329439
transport of succinate (cytosol to peroxisome) | succinate [cytosol] <=> succinate [peroxisome] | several | - | PXMP2 | 19352492
succinate transport via proton symport | 2 H+ [cytosol] + succinate [cytosol] => 2 H+ [extracellular] + succinate [extracellular] | several | - | SLC16A1 | 32946811, 35363247
transport of succinate (extracellular to cytosol) | 3 Na+ [extracellular] + succinate [extracellular] => 3 Na+ [cytosol] + succinate [cytosol] | several | - | SLC13A3 | 12739168, 12915942
transport of succinate (cytosol to endoplasmic reticulum) | succinate [cytosol] <=> succinate [endoplasmic reticulum] | several | - | - | -
transport of succinate (extracellular to cytosol) | 2 Na+ [extracellular] + succinate [extracellular] => 2 Na+ [cytosol] + succinate [cytosol] | several | - | SLC13A2 | -
transport of succinate (extracellular to cytosol) | Na+ [extracellular] + succinate [extracellular] => Na+ [cytosol] + succinate [cytosol] | several | - | SLC13A2 | -
Indoxyl Sulfate Transport into the Kidney via Oat1 (Slc22A6) | AKG [cytosol] + Indoxyl Sulfate [extracellular] => AKG [extracellular] + Indoxyl Sulfate [cytosol] | several | - | SLC22A6 | 21476605, 21343587, 21303967
Transport of (S)-2-hydroxyglutarate, extracellular, antiport (2-oxoglutarate) | AKG [extracellular] + (S)-2-hydroxyglutarate [cytosol] <=> AKG [cytosol] + (S)-2-hydroxyglutarate [extracellular] | several | - | SLC22A6 | 18365245
Transport of Glutarate, Extracellular, Antiport | AKG [extracellular] + Glutarate [cytosol] <=> AKG [cytosol] + Glutarate [extracellular] | several | - | SLC22A8 | -
Transport by Oat1/Oat3 into Extracellular Space | 5-hydroxytryptophol [extracellular] + AKG [cytosol] <=> 5-hydroxytryptophol [cytosol] + AKG [extracellular] | several | - | SLC22A8 or SLC22A6 | 14737013
Transport of (R)-2-hydroxyglutarate, extracellular, antiport (2-oxoglutarate) | AKG [extracellular] + (R)-2-hydroxyglutarate [cytosol] <=> AKG [cytosol] + (R)-2-hydroxyglutarate [extracellular] | several | - | SLC22A6 | 18365245
transport of AKG (cytosol to endoplasmic reticulum) | AKG [cytosol] <=> AKG [endoplasmic reticulum] | several | - | - | -
Transport of (R)-2-hydroxyglutarate, sodium symport (NaDC3) | 3 Na+ [extracellular] + (R)-2-hydroxyglutarate [extracellular] => 3 Na+ [cytosol] + (R)-2-hydroxyglutarate [cytosol] | several | - | SLC13A3 | 18365245, 21264516
transport of (R)-2-hydroxyglutarate (cytosol to extracellular) and estrone 3-sulfate (extracellular to cytosol) | estrone 3-sulfate [extracellular] + (R)-2-hydroxyglutarate [cytosol] => estrone 3-sulfate [cytosol] + (R)-2-hydroxyglutarate [extracellular] | several | - | SLC22A11 | 18365245
Transport of (S)-2-hydroxyglutarate, sodium symport (NaDC3) | 3 Na+ [extracellular] + (S)-2-hydroxyglutarate [extracellular] => 3 Na+ [cytosol] + (S)-2-hydroxyglutarate [cytosol] | several | - | SLC13A3 | 18365245, 21264516
transport of (S)-2-hydroxyglutarate (cytosol to extracellular) and estrone 3-sulfate (extracellular to cytosol) | estrone 3-sulfate [extracellular] + (S)-2-hydroxyglutarate [cytosol] => estrone 3-sulfate [cytosol] + (S)-2-hydroxyglutarate [extracellular] | several | - | SLC22A11 | 18365245
transport of 2-aminoadipate 6-semialdehyde (cytosol to mitochondria) | 2-aminoadipate 6-semialdehyde [cytosol] + L-2-aminoadipate [mitochondria] <=> 2-aminoadipate 6-semialdehyde [mitochondria] + L-2-aminoadipate [cytosol] | several | - | - | -
Transport of L-2-Aminoadipate | L-2-aminoadipate [extracellular] <=> L-2-aminoadipate [cytosol] | several | - | - | -
transport of pyruvate (cytosol to extracellular) and retinoate (extracellular to cytosol) | pyruvate [cytosol] + retinoate [extracellular] <=> pyruvate [extracellular] + retinoate [cytosol] | several | - | SLC16A8 or SLC16A7 or SLC16A3 or SLC16A1 or SLC16A4 or SLC16A5 | 12739169
transport of pyruvate (extracellular to cytosol) | H+ [extracellular] + pyruvate [extracellular] => H+ [cytosol] + pyruvate [cytosol] | several | - | SLC16A8 or SLC16A6 or SLC16A7 or SLC16A3 or SLC16A1 or SLC16A4 or SLC16A5 | 12739169, 18305372
transport of acetate (cytosol to extracellular) and pyruvate (extracellular to cytosol) | acetate [cytosol] + pyruvate [extracellular] <=> acetate [extracellular] + pyruvate [cytosol] | several | - | SLC16A7 or SLC16A3 or SLC16A1 or SLC16A4 or SLC16A5 | 12739169
transport of acetate (extracellular to cytosol) | acetate [extracellular] + H+ [extracellular] => acetate [cytosol] + H+ [cytosol] | several | - | SLC16A8 or SLC16A7 or SLC16A3 or SLC16A1 or SLC16A4 or SLC16A5 | 12107270, 12739169, 12829793, 17173541, 17245649, 18305372, 18375207, 8476015, 8557697, 9651205, 9786900
transport of acetate (cytosol to extracellular) and formate (extracellular to cytosol) | acetate [cytosol] + formate [extracellular] <=> acetate [extracellular] + formate [cytosol] | several | - | SLC16A1 or SLC16A4 or SLC16A5 | 12739169
transport of acetate (cytosol to extracellular) and propanoate (extracellular to cytosol) | acetate [cytosol] + propanoate [extracellular] <=> acetate [extracellular] + propanoate [cytosol] | several | - | SLC16A7 or SLC16A1 or SLC16A4 or SLC16A5 | 12739169
transport of acetate (extracellular to cytosol) and L-lactate (cytosol to extracellular) | acetate [extracellular] + L-lactate [cytosol] <=> acetate [cytosol] + L-lactate [extracellular] | several | - | SLC16A8 or SLC16A7 or SLC16A3 or SLC16A1 or SLC16A4 or SLC16A5 | 12739169
transport of acetate (cytosol to extracellular) and butyrate (extracellular to cytosol) | acetate [cytosol] + butyrate [extracellular] <=> acetate [extracellular] + butyrate [cytosol] | several | - | SLC16A7 or SLC16A1 or SLC16A4 or SLC16A5 | 12739169
transport of acetate (cytosol to extracellular) and retinoate (extracellular to cytosol) | acetate [cytosol] + retinoate [extracellular] <=> acetate [extracellular] + retinoate [cytosol] | several | - | SLC16A7 or SLC16A4 or SLC16A5 | 12739169
transport of formate (cytosol to extracellular) and retinoate (extracellular to cytosol) | formate [cytosol] + retinoate [extracellular] <=> formate [extracellular] + retinoate [cytosol] | several | - | SLC16A4 or SLC16A5 | 12739169
transport of formate (cytosol to extracellular) and pyruvate (extracellular to cytosol) | formate [cytosol] + pyruvate [extracellular] <=> formate [extracellular] + pyruvate [cytosol] | several | - | SLC16A8 or SLC16A7 or SLC16A1 or SLC16A4 or SLC16A5 | 12739169
transport of formate (cytosol to extracellular) and propanoate (extracellular to cytosol) | formate [cytosol] + propanoate [extracellular] <=> formate [extracellular] + propanoate [cytosol] | several | - | SLC16A1 or SLC16A4 or SLC16A5 | 12739169
transport of formate (extracellular to cytosol) and L-lactate (cytosol to extracellular) | formate [extracellular] + L-lactate [cytosol] <=> formate [cytosol] + L-lactate [extracellular] | several | - | SLC16A8 or SLC16A7 or SLC16A3 or SLC16A1 or SLC16A4 or SLC16A5 | 12739169
transport of butyrate (cytosol to extracellular) and formate (extracellular to cytosol) | butyrate [cytosol] + formate [extracellular] <=> butyrate [extracellular] + formate [cytosol] | several | - | SLC16A4 or SLC16A5 | 12739169
transport of butyrate (cytosol to extracellular) and propanoate (extracellular to cytosol) | butyrate [cytosol] + propanoate [extracellular] <=> butyrate [extracellular] + propanoate [cytosol] | several | - | SLC16A7 or SLC16A1 or SLC16A4 or SLC16A5 | 12739169
transport of butyrate (extracellular to cytosol) and L-lactate (cytosol to extracellular) | butyrate [extracellular] + L-lactate [cytosol] <=> butyrate [cytosol] + L-lactate [extracellular] | several | - | SLC16A8 or SLC16A7 or SLC16A3 or SLC16A1 or SLC16A4 or SLC16A5 | 12739169
transport of butyrate (cytosol to extracellular) and retinoate (extracellular to cytosol) | butyrate [cytosol] + retinoate [extracellular] <=> butyrate [extracellular] + retinoate [cytosol] | several | - | SLC16A4 or SLC16A5 | 12739169
Butyrate Transport by Smct1 | butyrate [extracellular] + Na+ [extracellular] <=> butyrate [cytosol] + Na+ [cytosol] | several | - | SLC5A8 | -
Butyrate Mitochondrial Transport via Proton Symport, Reversible | butyrate [cytosol] + H+ [cytosol] <=> butyrate [mitochondria] + H+ [mitochondria] | several | - | SLC16A1 | -
Butyrate Transport via Proton Symport, Reversible | butyrate [extracellular] + H+ [extracellular] <=> butyrate [cytosol] + H+ [cytosol] | several | - | SLC16A1 | 10510291, 11827462, 12739169, 7835905, 8476015, 9508842, 9649795, 9824713
transport of propanoate (cytosol to extracellular) and retinoate (extracellular to cytosol) | propanoate [cytosol] + retinoate [extracellular] <=> propanoate [extracellular] + retinoate [cytosol] | several | - | SLC16A8 or SLC16A4 or SLC16A5 | 12739169
transport of propanoate (cytosol to extracellular) and pyruvate (extracellular to cytosol) | propanoate [cytosol] + pyruvate [extracellular] <=> propanoate [extracellular] + pyruvate [cytosol] | several | - | SLC16A8 or SLC16A7 or SLC16A3 or SLC16A1 or SLC16A4 or SLC16A5 | 12739169
transport of L-lactate (cytosol to extracellular) and propanoate (extracellular to cytosol) | L-lactate [cytosol] + propanoate [extracellular] <=> L-lactate [extracellular] + propanoate [cytosol] | several | - | SLC16A8 or SLC16A7 or SLC16A3 or SLC16A1 or SLC16A4 or SLC16A5 | 12739169
transport of L-lactate (extracellular to cytosol) | H+ [extracellular] + L-lactate [extracellular] <=> H+ [cytosol] + L-lactate [cytosol] | several | - | SLC16A8 or SLC16A7 or SLC16A3 or SLC16A1 or SLC16A4 or SLC16A5 | 12739169, 18305372, 11101640, 23935841, 31719150
transport of L-lactate (cytosol to extracellular) and pyruvate (extracellular to cytosol) | L-lactate [cytosol] + pyruvate [extracellular] <=> L-lactate [extracellular] + pyruvate [cytosol] | several | - | SLC16A8 or SLC16A7 or SLC16A3 or SLC16A1 or SLC16A4 or SLC16A5 | 12739169
transport of L-lactate (cytosol to extracellular) and retinoate (extracellular to cytosol) | L-lactate [cytosol] + retinoate [extracellular] <=> L-lactate [extracellular] + retinoate [cytosol] | several | - | SLC16A8 or SLC16A7 or SLC16A3 or SLC16A1 or SLC16A4 or SLC16A5 | 12739169
transport of L-lactate (extracellular to cytosol) | L-lactate [extracellular] + Na+ [extracellular] => L-lactate [cytosol] + Na+ [cytosol] | several | - | SLC5A8 | -
transport of L-lactate (cytosol to extracellular) and urate (extracellular to cytosol) | L-lactate [cytosol] + urate [extracellular] => L-lactate [extracellular] + urate [cytosol] | several | - | SLC22A12 | -
Transport of 15-Keto-Prostaglandin F2A, Lactate Antiport | 15-keto-prostaglandin F2alpha [cytosol] + L-lactate [extracellular] <=> 15-keto-prostaglandin F2alpha [extracellular] + L-lactate [cytosol] | several | - | - | 11997326
transport of L-lactate (cytosol to mitochondria) | H+ [cytosol] + L-lactate [cytosol] <=> H+ [mitochondria] + L-lactate [mitochondria] | several | - | SLC16A1 | 12811560, 18305372
transport of L-lactate (cytosol to peroxisome) | H+ [cytosol] + L-lactate [cytosol] <=> H+ [peroxisome] + L-lactate [peroxisome] | several | - | SLC16A1 | 12739169, 18305372
Lactate Transport | L-lactate [peroxisome] => L-lactate [cytosol] | several | - | PXMP2 | 17173541, 19352492
Transport of L-Lactate via Diffusion, Mitochondrial | L-lactate [cytosol] => L-lactate [mitochondria] | several | - | - | 12096044, 16126913, 9733774
Transport of Prostaglandin A2, Lactate Antiport | L-lactate [extracellular] + prostaglandin A2 [cytosol] <=> L-lactate [cytosol] + prostaglandin A2 [extracellular] | several | - | - | 11997326
Transport of Prostaglandin J2, Lactate Antiport | L-lactate [extracellular] + prostaglandin J2 [cytosol] <=> L-lactate [cytosol] + prostaglandin J2 [extracellular] | several | - | - | 11997326
Transport of Prostaglandin E3, Lactate Antiport | L-lactate [extracellular] + prostaglandin E3 [cytosol] <=> L-lactate [cytosol] + prostaglandin E3 [extracellular] | several | - | - | 11997326
Transport of 6-Oxo-Prostaglandin F1Alpha, Lactate Antiport | 6-oxo-prostaglandin F1alpha [cytosol] + L-lactate [extracellular] <=> 6-oxo-prostaglandin F1alpha [extracellular] + L-lactate [cytosol] | several | - | - | 11997326
Transport of 15-Deoxy-Pgd2, Antiport with Lactate | 15-deoxy-delta-12,14-PGD2 [cytosol] + L-lactate [extracellular] <=> 15-deoxy-delta-12,14-PGD2 [extracellular] + L-lactate [cytosol] | several | - | - | 11997326
transport of prostaglandin E3 (cytosol to extracellular) | prostaglandin E3 [cytosol] <=> prostaglandin E3 [extracellular] | several | - | - | 12883891, 12856180, 11023036, 1554704, 18021224, 4553030, 793184, 8725559, 8781017, 12739169
Transport of Prostaglandin J2, Diffusion | prostaglandin J2 [cytosol] <=> prostaglandin J2 [extracellular] | several | - | - | -
transport of prostaglandin A2 (cytosol to extracellular) | prostaglandin A2 [cytosol] <=> prostaglandin A2 [extracellular] | several | - | - | 12883891, 12856180, 11023036, 1554704, 18021224, 4553030, 793184, 8725559, 8781017, 12739169
transport of urate (cytosol to extracellular) | ATP [cytosol] + H2O [cytosol] + urate [cytosol] => ADP [cytosol] + H+ [cytosol] + Pi [cytosol] + urate [extracellular] | several | - | ABCC4 | 16586096
transport of urate (extracellular to cytosol) | urate [extracellular] => urate [cytosol] | several | - | SLC2A9 | -
transport of retinoate (cytosol to extracellular) | retinoate [cytosol] <=> retinoate [extracellular] | several | - | - | -
transport of retinoate (cytosol to endoplasmic reticulum) | retinoate [cytosol] => retinoate [endoplasmic reticulum] | several | - | - | -
Retinoate Transport, Nuclear | retinoate [cytosol] <=> retinoate [nucleus] | several | - | - | 1503811
transport of pyruvate (cytosol to mitochondria) | H+ [cytosol] + pyruvate [cytosol] => H+ [mitochondria] + pyruvate [mitochondria] | several | - | (MPC1 and MPC2) or (MPC1L and MPC2) | 22628558, 27317664
transport of acetoacetate (cytosol to mitochondria) and pyruvate (mitochondria to cytosol) | acetoacetate [cytosol] + pyruvate [mitochondria] <=> acetoacetate [mitochondria] + pyruvate [cytosol] | several | - | - | -
transport of pyruvate (cytosol to peroxisome) | H+ [cytosol] + pyruvate [cytosol] <=> H+ [peroxisome] + pyruvate [peroxisome] | several | - | SLC16A8 or SLC16A7 or SLC16A3 or SLC16A1 or SLC16A4 or SLC16A5 | 12739169, 18305372
Pyruvate Transport by Smct1 | Na+ [extracellular] + pyruvate [extracellular] <=> Na+ [cytosol] + pyruvate [cytosol] | several | - | SLC5A8 | -
Propionate Transport, Diffusion | propanoate [cytosol] => propanoate [mitochondria] | several | - | - | 8135845
Propionate Transport by Smct1 | Na+ [extracellular] + propanoate [extracellular] <=> Na+ [cytosol] + propanoate [cytosol] | several | - | SLC5A8 | -
Propionate Transport, Diffusion | propanoate [extracellular] => propanoate [cytosol] | several | - | - | 8135845
transport of chloride (extracellular to cytosol) and formate (cytosol to extracellular) | chloride [extracellular] + 2 formate [cytosol] => chloride [cytosol] + 2 formate [extracellular] | several | - | SLC26A4 | -
transport of chloride (extracellular to cytosol) and formate (cytosol to extracellular) | 2 chloride [extracellular] + formate [cytosol] => 2 chloride [cytosol] + formate [extracellular] | several | - | SLC26A6 | -
transport of formate (cytosol to mitochondria) | formate [cytosol] <=> formate [mitochondria] | several | - | SLC19A1 | 11300510, 16171773, 18288723, 3768436, 911815
transport of formate (cytosol to nucleus) | formate [cytosol] <=> formate [nucleus] | several | - | - | -
transport of formate (cytosol to endoplasmic reticulum) | formate [cytosol] <=> formate [endoplasmic reticulum] | several | - | SLC19A1 | 11300510, 16171773, 18288723, 3768436, 911815
transport of acetate (cytosol to mitochondria) | acetate [cytosol] <=> acetate [mitochondria] | several | - | SLC16A12 or SLC16A13 | 11004451, 911815
Acetate Mitochondrial Transport via Proton Symport | acetate [cytosol] + H+ [cytosol] <=> acetate [mitochondria] + H+ [mitochondria] | several | - | - | 10198029, 15755952
transport of acetate (peroxisome to cytosol) | acetate [peroxisome] <=> acetate [cytosol] | several | - | PXMP2 | 19352492
transport of acetate (cytosol to Golgi apparatus) | acetate [cytosol] <=> acetate [Golgi apparatus] | several | - | SLC16A13 | -
transport of acetoacetate (cytosol to mitochondria) | acetoacetate [cytosol] + H+ [cytosol] => acetoacetate [mitochondria] + H+ [mitochondria] | several | - | SLC16A1 | 12739169, 18305372
Acetoacetate Intracellular Transport Unknown Mechanism | acetoacetate [cytosol] <=> acetoacetate [peroxisome] | several | - | PXMP2 | 19352492
transport of (R)-3-hydroxybutanoate (cytosol to mitochondria) | (R)-3-hydroxybutanoate [cytosol] + H+ [cytosol] => (R)-3-hydroxybutanoate [mitochondria] + H+ [mitochondria] | several | - | SLC16A1 | 12739169, 18305372
transport of (R)-3-hydroxybutanoate (mitochondria to cytosol) | (R)-3-hydroxybutanoate [mitochondria] + H+ [inner mitochondria] => (R)-3-hydroxybutanoate [cytosol] + H+ [mitochondria] | several | - | - | -
transport of 2-hydroxybutyrate (extracellular to cytosol) | 2-hydroxybutyrate [extracellular] + H+ [extracellular] => 2-hydroxybutyrate [cytosol] + H+ [cytosol] | several | - | SLC16A7 or SLC16A3 or SLC16A1 | -
transport of chloride (extracellular to cytosol) and hydroxide (cytosol to extracellular) | 2 chloride [extracellular] + hydroxide [cytosol] => 2 chloride [cytosol] + hydroxide [extracellular] | several | - | SLC26A6 | -
transport of 5-formyl-THF (cytosol to extracellular) and hydroxide (extracellular to cytosol) | 5-formyl-THF [cytosol] + hydroxide [extracellular] <=> 5-formyl-THF [extracellular] + hydroxide [cytosol] | several | - | SLC19A1 | 9602167
5-Formyltetrahydrofolate Transport via Anion Antiport | 5-formyl-THF [extracellular] + H2O [cytosol] <=> 5-formyl-THF [cytosol] + H2O [extracellular] | several | - | SLC19A1 | 11375437, 14770311
transport of 5-methyl-THF (cytosol to extracellular) and hydroxide (extracellular to cytosol) | 5-methyl-THF [cytosol] + hydroxide [extracellular] <=> 5-methyl-THF [extracellular] + hydroxide [cytosol] | several | - | SLC19A1 | 9602167
transport of 5-methyl-THF (cytosol to extracellular) | 5-methyl-THF [cytosol] <=> 5-methyl-THF [extracellular] | several | - | FOLR1 or FOLR3 | -
5-Methyltetrahydrofolate Transport via Anion Antiport | 5-methyl-THF [extracellular] + H2O [cytosol] <=> 5-methyl-THF [cytosol] + H2O [extracellular] | several | - | SLC19A1 | 11375437, 14770311
transport of hydroxide (extracellular to cytosol) and THF (cytosol to extracellular) | hydroxide [extracellular] + THF [cytosol] <=> hydroxide [cytosol] + THF [extracellular] | several | - | SLC19A1 | 9602167
transport of hydroxide (cytosol to extracellular) and thiamin-P (extracellular to cytosol) | hydroxide [cytosol] + thiamin-P [extracellular] <=> hydroxide [extracellular] + thiamin-P [cytosol] | several | - | SLC19A1 | 9602167
transport of hydroxide (extracellular to cytosol) and thiamin-PPP (cytosol to extracellular) | 3 hydroxide [extracellular] + thiamin-PPP [cytosol] => 3 hydroxide [cytosol] + thiamin-PPP [extracellular] | several | - | SLC19A1 | 9602167
Hydroxyprogesterone Transport, Antiport | 20alpha-hydroxy-4-pregnen-3-one [extracellular] + hydroxide [cytosol] <=> 20alpha-hydroxy-4-pregnen-3-one [cytosol] + hydroxide [extracellular] | several | - | - | 17687501
transport of 20alpha-hydroxy-4-pregnen-3-one (cytosol to extracellular) | 20alpha-hydroxy-4-pregnen-3-one [cytosol] <=> 20alpha-hydroxy-4-pregnen-3-one [extracellular] | several | - | - | -
Hydroxyprogesterone Transport, Active | 20alpha-hydroxy-4-pregnen-3-one [extracellular] + ATP [cytosol] + H2O [cytosol] + Na+ [extracellular] => 20alpha-hydroxy-4-pregnen-3-one [cytosol] + ADP [cytosol] + H+ [cytosol] + Na+ [cytosol] + Pi [cytosol] | several | - | - | 14980004
Transport of Trans-4-Coumarate, Extracellular | 4-coumarate [cytosol] + hydroxide [extracellular] <=> 4-coumarate [extracellular] + hydroxide [cytosol] | several | - | SLC22A11 | 21538853, 17229912
Transport by Rfc into Extracellular Space | 5,10-methylene-THF [extracellular] + hydroxide [cytosol] <=> 5,10-methylene-THF [cytosol] + hydroxide [extracellular] | several | - | SLC19A1 | 12852262
transport of 5,10-methylene-THF (cytosol to mitochondria) | 5,10-methylene-THF [cytosol] <=> 5,10-methylene-THF [mitochondria] | several | - | - | -
Transport by ABCa11 into Extracellular Space | 5,10-methylene-THF [cytosol] + ATP [cytosol] + H2O [cytosol] => 5,10-methylene-THF [extracellular] + ADP [cytosol] + H+ [cytosol] + Pi [cytosol] | several | - | ABCB4 or ABCC2 or ABCC1 or ABCC5 or ABCG2 or ABCC11 or ABCC4 | 21568705
Transport by Pcet into Extracellular Space | 5,10-methylene-THF [extracellular] + H+ [extracellular] => 5,10-methylene-THF [cytosol] + H+ [cytosol] | several | - | SLC46A1 | 24653705, 23609145
Transport by Folr into Extracellular Space | 5,10-methylene-THF [extracellular] => 5,10-methylene-THF [cytosol] | several | - | FOLR1 or FOLR3 or FOLR2 | 21568705
Thiamine Monophosphate Transport in via Anion Antiport | H2O [cytosol] + thiamin-P [extracellular] <=> H2O [extracellular] + thiamin-P [cytosol] | several | - | SLC19A1 | 10542220, 14770311
Thiamine Monophosphate Transport (Passive - Red Blood Cell) | thiamin-P [extracellular] <=> thiamin-P [cytosol] | several | - | - | 21749716
Antiport of thiamine-diphosphate and thiamine-phosphate | thiamin-P [cytosol] + thiamin-PP [mitochondria] <=> thiamin-P [mitochondria] + thiamin-PP [cytosol] | several | - | SLC25A19 | 17035501
Antiport of thiamine-phosphate and dATP | dATP [cytosol] + thiamin-P [mitochondria] <=> dATP [mitochondria] + thiamin-P [cytosol] | several | - | SLC25A19 | 17035501
Antiport of thiamine-diphosphate and dATP | dATP [cytosol] + thiamin-PP [mitochondria] <=> dATP [mitochondria] + thiamin-PP [cytosol] | several | - | SLC25A19 | 17035501
Tetrahydrofolate Transport via Anion Antiport | H2O [cytosol] + THF [extracellular] <=> H2O [extracellular] + THF [cytosol] | several | - | SLC19A1 | 11375437, 14770311
transport of THF (cytosol to mitochondria) | THF [cytosol] <=> THF [mitochondria] | several | - | - | -
transport of THF (cytosol to lysosome) | THF [cytosol] <=> THF [lysosome] | several | - | - | -
Bile Acid Intracellular Transport | taurocholate [extracellular] <=> taurocholate [cytosol] | several | - | - | -
Bile Acid Intracellular Transport | taurocholate [peroxisome] <=> taurocholate [cytosol] | several | - | - | -
transport of prostaglandin G2 (cytosol to extracellular) | prostaglandin G2 [cytosol] <=> prostaglandin G2 [extracellular] | several | - | SLC22A10 | 12883891, 12856180, 11023036, 1554704, 18021224, 4553030, 793184, 8725559, 8781017, 12739169
transport of prostaglandin G2 (cytosol to endoplasmic reticulum) | prostaglandin G2 [cytosol] <=> prostaglandin G2 [endoplasmic reticulum] | several | - | - | -
transport of prostaglandin F2beta (cytosol to extracellular) | prostaglandin F2beta [cytosol] <=> prostaglandin F2beta [extracellular] | several | - | SLC22A10 | 12883891, 12856180, 11023036, 1554704, 18021224, 4553030, 793184, 8725559, 8781017, 12739169
transport of prostaglandin F1alpha (cytosol to extracellular) | prostaglandin F1alpha [cytosol] <=> prostaglandin F1alpha [extracellular] | several | - | SLC22A10 | 12883891, 12856180, 11023036, 1554704, 18021224, 4553030, 793184, 8725559, 8781017, 12739169
Transport of Prostaglandin E3, Intracellular | prostaglandin E3 [nucleus] <=> prostaglandin E3 [cytosol] | several | - | - | -
transport of prostaglandin D3 (cytosol to extracellular) | prostaglandin D3 [cytosol] <=> prostaglandin D3 [extracellular] | several | - | SLC22A10 | 12883891, 12856180, 11023036, 1554704, 18021224, 4553030, 793184, 8725559, 8781017, 12739169
transport of estrone 3-sulfate (extracellular to cytosol) | estrone 3-sulfate [extracellular] => estrone 3-sulfate [cytosol] | several | - | SLCO2B1 | 12883891, 12856180, 11023036, 1554704, 18021224, 4553030, 793184, 8725559, 8781017, 12739169
transport of estrone 3-sulfate (extracellular to cytosol) | estrone 3-sulfate [extracellular] + 2 Na+ [extracellular] => estrone 3-sulfate [cytosol] + 2 Na+ [cytosol] | several | - | SLC10A1 or SLC10A2 | -
Estrone-Sulphate Transport by ABCa8 | ATP [cytosol] + estrone 3-sulfate [extracellular] + H2O [cytosol] => ADP [cytosol] + estrone 3-sulfate [cytosol] + H+ [cytosol] + Pi [cytosol] | several | - | ABCA8 | -
transport of NH4+, Na+ and 2 chloride (extracellular to cytosol) | 2 chloride [extracellular] + Na+ [extracellular] + NH4+ [extracellular] => 2 chloride [cytosol] + Na+ [cytosol] + NH4+ [cytosol] | several | - | SLC12A2 or SLC12A1 | -
transport of NH4+ and chloride (extracellular to cytosol) | chloride [extracellular] + NH4+ [extracellular] => chloride [cytosol] + NH4+ [cytosol] | several | - | SLC12A7 or SLC12A4 or SLC12A6 | -
transport of chloride (extracellular to cytosol) and iodide (cytosol to extracellular) | chloride [extracellular] + iodide [cytosol] => chloride [cytosol] + iodide [extracellular] | several | - | SLC26A4 | 15155570, 18565999
transport of iodide (extracellular to cytosol) | iodide [extracellular] + 2 Na+ [extracellular] => iodide [cytosol] + 2 Na+ [cytosol] | several | - | SLC5A5 | 9341168, 12488351
transport of iodide (cytosol to extracellular) | iodide [cytosol] => iodide [extracellular] | several | - | SLC5A8 | -
transport of iodide (cytosol to endoplasmic reticulum) | iodide [cytosol] <=> iodide [endoplasmic reticulum] | several | - | - | -
transport of alanine and chloride (extracellular to cytosol) | alanine [extracellular] + chloride [extracellular] + 2 Na+ [extracellular] => alanine [cytosol] + chloride [cytosol] + 2 Na+ [cytosol] | several | - | SLC6A14 | -
transport of alanine (cytosol to extracellular) and glycine (extracellular to cytosol) | alanine [cytosol] + glycine [extracellular] <=> alanine [extracellular] + glycine [cytosol] | several | - | (SLC7A5 and SLC3A2) or (SLC7A10 and SLC3A2) | 14770309, 14770310
transport of alanine (extracellular to cytosol) | alanine [extracellular] => alanine [cytosol] | several | - | (SLC7A8 and SLC3A2) or (SLC7A5 and SLC3A2) or SLC36A1 or (SLC7A10 and SLC3A2) or (SLC7A7 and SLC3A2) | 12930836, 16288981, 911815, 10049700, 10574970, 11389679, 11557028, 11564694, 12824232, 14574404
transport of alanine (cytosol to extracellular) and glutamine (extracellular to cytosol) | alanine [cytosol] + glutamine [extracellular] <=> alanine [extracellular] + glutamine [cytosol] | several | - | (SLC7A5 and SLC3A2) or (SLC7A10 and SLC3A2) | 14770309, 14770310
transport of alanine (extracellular to cytosol) | alanine [extracellular] + Na+ [extracellular] => alanine [cytosol] + Na+ [cytosol] | several | - | SLC6A15 or SLC1A5 or SLC38A1 or SLC1A4 or SLC38A2 or SLC38A4 or SLC6A19 | 12845534, 10823827, 11452978, 15632147
transport of alanine (cytosol to extracellular) and serine (extracellular to cytosol) | alanine [cytosol] + serine [extracellular] <=> alanine [extracellular] + serine [cytosol] | several | - | SLC7A5 and SLC3A2 | 14770309, 14770310
transport of alanine (extracellular to cytosol) | alanine [extracellular] + H+ [cytosol] + 2 Na+ [extracellular] => alanine [cytosol] + H+ [extracellular] + 2 Na+ [cytosol] | several | - | SLC38A5 or SLC38A3 | -
transport of alanine (cytosol to extracellular) and methionine (extracellular to cytosol) | alanine [cytosol] + methionine [extracellular] <=> alanine [extracellular] + methionine [cytosol] | several | - | SLC7A5 and SLC3A2 | 14770309, 14770310
transport of alanine (cytosol to extracellular) and tryptophan (extracellular to cytosol) | alanine [cytosol] + tryptophan [extracellular] <=> alanine [extracellular] + tryptophan [cytosol] | several | - | SLC7A5 and SLC3A2 | 14770309, 14770310
transport of alanine (cytosol to extracellular) and phenylalanine (extracellular to cytosol) | alanine [cytosol] + phenylalanine [extracellular] <=> alanine [extracellular] + phenylalanine [cytosol] | several | - | SLC7A5 and SLC3A2 | 14770309, 14770310
transport of alanine (cytosol to extracellular) and tyrosine (extracellular to cytosol) | alanine [cytosol] + tyrosine [extracellular] <=> alanine [extracellular] + tyrosine [cytosol] | several | - | SLC7A5 and SLC3A2 | 14770309, 14770310
transport of alanine (cytosol to extracellular) and cysteine (extracellular to cytosol) | alanine [cytosol] + cysteine [extracellular] <=> alanine [extracellular] + cysteine [cytosol] | several | - | SLC7A5 and SLC3A2 | 14770309, 14770310
transport of alanine (cytosol to extracellular) and leucine (extracellular to cytosol) | alanine [cytosol] + leucine [extracellular] <=> alanine [extracellular] + leucine [cytosol] | several | - | SLC7A5 and SLC3A2 | 14770309, 14770310
transport of alanine (cytosol to extracellular) and proline (extracellular to cytosol) | alanine [cytosol] + proline [extracellular] <=> alanine [extracellular] + proline [cytosol] | several | - | SLC7A5 and SLC3A2 | 14770309, 14770310
transport of alanine (cytosol to extracellular) and asparagine (extracellular to cytosol) | alanine [cytosol] + asparagine [extracellular] <=> alanine [extracellular] + asparagine [cytosol] | several | - | SLC7A5 and SLC3A2 | 14770309, 14770310
transport of alanine (cytosol to extracellular) and valine (extracellular to cytosol) | alanine [cytosol] + valine [extracellular] <=> alanine [extracellular] + valine [cytosol] | several | - | SLC7A5 and SLC3A2 | 14770309, 14770310
transport of alanine (cytosol to extracellular) and threonine (extracellular to cytosol) | alanine [cytosol] + threonine [extracellular] <=> alanine [extracellular] + threonine [cytosol] | several | - | SLC7A5 and SLC3A2 | 14770309, 14770310
transport of alanine (cytosol to extracellular) and homoserine (extracellular to cytosol) | alanine [cytosol] + homoserine [extracellular] <=> alanine [extracellular] + homoserine [cytosol] | several | - | SLC7A5 and SLC3A2 | 14770309, 14770310
transport of alanine (cytosol to extracellular) and isoleucine (extracellular to cytosol) | alanine [cytosol] + isoleucine [extracellular] <=> alanine [extracellular] + isoleucine [cytosol] | several | - | SLC7A5 and SLC3A2 | 14770309, 14770310
transport of alanine (extracellular to cytosol) and glycine (cytosol to extracellular) | alanine [extracellular] + glycine [cytosol] + Na+ [extracellular] => alanine [cytosol] + glycine [extracellular] + Na+ [cytosol] | several | - | - | 14770309, 14770310
transport of alanine (cytosol to extracellular) and glycine (extracellular to cytosol) | alanine [cytosol] + glycine [extracellular] + Na+ [extracellular] => alanine [extracellular] + glycine [cytosol] + Na+ [cytosol] | several | - | - | 14770309, 14770310
transport of alanine (extracellular to cytosol) and glutamine (cytosol to extracellular) | alanine [extracellular] + glutamine [cytosol] + Na+ [extracellular] => alanine [cytosol] + glutamine [extracellular] + Na+ [cytosol] | several | - | SLC1A5 | 14770309, 14770310
transport of alanine (cytosol to extracellular) and glutamine (extracellular to cytosol) | alanine [cytosol] + glutamine [extracellular] + Na+ [extracellular] => alanine [extracellular] + glutamine [cytosol] + Na+ [cytosol] | several | - | SLC1A5 | 14770309, 14770310
transport of alanine (extracellular to cytosol) and serine (cytosol to extracellular) | alanine [extracellular] + Na+ [extracellular] + serine [cytosol] => alanine [cytosol] + Na+ [cytosol] + serine [extracellular] | several | - | SLC1A5 or SLC1A4 | 14770309, 14770310
transport of alanine (cytosol to extracellular) and serine (extracellular to cytosol) | alanine [cytosol] + Na+ [extracellular] + serine [extracellular] => alanine [extracellular] + Na+ [cytosol] + serine [cytosol] | several | - | SLC1A5 or SLC1A4 | 14770309, 14770310
transport of alanine (extracellular to cytosol) and methionine (cytosol to extracellular) | alanine [extracellular] + methionine [cytosol] + Na+ [extracellular] => alanine [cytosol] + methionine [extracellular] + Na+ [cytosol] | several | - | - | 14770309, 14770310
transport of alanine (cytosol to extracellular) and methionine (extracellular to cytosol) | alanine [cytosol] + methionine [extracellular] + Na+ [extracellular] => alanine [extracellular] + methionine [cytosol] + Na+ [cytosol] | several | - | - | 14770309, 14770310
transport of alanine (extracellular to cytosol) and tryptophan (cytosol to extracellular) | alanine [extracellular] + Na+ [extracellular] + tryptophan [cytosol] => alanine [cytosol] + Na+ [cytosol] + tryptophan [extracellular] | several | - | - | 14770309, 14770310
transport of alanine (cytosol to extracellular) and tryptophan (extracellular to cytosol) | alanine [cytosol] + Na+ [extracellular] + tryptophan [extracellular] => alanine [extracellular] + Na+ [cytosol] + tryptophan [cytosol] | several | - | - | 14770309, 14770310
transport of alanine (extracellular to cytosol) and phenylalanine (cytosol to extracellular) | alanine [extracellular] + Na+ [extracellular] + phenylalanine [cytosol] => alanine [cytosol] + Na+ [cytosol] + phenylalanine [extracellular] | several | - | - | 14770309, 14770310
transport of alanine (cytosol to extracellular) and phenylalanine (extracellular to cytosol) | alanine [cytosol] + Na+ [extracellular] + phenylalanine [extracellular] => alanine [extracellular] + Na+ [cytosol] + phenylalanine [cytosol] | several | - | - | 14770309, 14770310
transport of alanine (extracellular to cytosol) and tyrosine (cytosol to extracellular) | alanine [extracellular] + Na+ [extracellular] + tyrosine [cytosol] => alanine [cytosol] + Na+ [cytosol] + tyrosine [extracellular] | several | - | - | 14770309, 14770310
transport of alanine (cytosol to extracellular) and tyrosine (extracellular to cytosol) | alanine [cytosol] + Na+ [extracellular] + tyrosine [extracellular] => alanine [extracellular] + Na+ [cytosol] + tyrosine [cytosol] | several | - | - | 14770309, 14770310
transport of alanine (extracellular to cytosol) and cysteine (cytosol to extracellular) | alanine [extracellular] + cysteine [cytosol] + Na+ [extracellular] => alanine [cytosol] + cysteine [extracellular] + Na+ [cytosol] | several | - | SLC1A5 or SLC1A4 | 14770309, 14770310
transport of alanine (cytosol to extracellular) and cysteine (extracellular to cytosol) | alanine [cytosol] + cysteine [extracellular] + Na+ [extracellular] => alanine [extracellular] + cysteine [cytosol] + Na+ [cytosol] | several | - | SLC1A4 | 14770309, 14770310
transport of alanine (extracellular to cytosol) and leucine (cytosol to extracellular) | alanine [extracellular] + leucine [cytosol] + Na+ [extracellular] => alanine [cytosol] + leucine [extracellular] + Na+ [cytosol] | several | - | - | 14770309, 14770310
transport of alanine (cytosol to extracellular) and leucine (extracellular to cytosol) | alanine [cytosol] + leucine [extracellular] + Na+ [extracellular] => alanine [extracellular] + leucine [cytosol] + Na+ [cytosol] | several | - | - | 14770309, 14770310
transport of alanine (extracellular to cytosol) and proline (cytosol to extracellular) | alanine [extracellular] + Na+ [extracellular] + proline [cytosol] => alanine [cytosol] + Na+ [cytosol] + proline [extracellular] | several | - | - | 14770309, 14770310

Subsystem: Transport reactions